PXMP4: pathway-derived functional interactions
Reactome functional interaction network. Organism: Homo sapiens.

- PXMP4 is functionally linked, without direction, to [same complex, shared input] PEX19, PEX3.